A drug

## Properties
Component: Doravirine, Lamivudine, (Tenofovir disoproxil fumarate | Tenofovir disoproxil phosphate | Tenofovir disoproxil maleate)

## Efficacy
Antiviral

## Diseases
HIV-1 infection

## Targets
HIV-1 reverse transcriptase

## Pathways of the targets
Viral genome structure (ko03230)
Viral replication (ko03240)
Viral life cycle - HIV-1 (ko03250)

## Metabolism
Enzyme: CYP3A

## Class
Antiviral
DG03107  Anti-HIV agent
Metabolizing enzyme substrate
DG01633  CYP3A/CYP3A4 substrate

Name of this drug: Doravirine, lamivudine and tenofovir disoproxil
KEGG drug D11396
Also called: Delstrigo (TN)

## Classification
Anatomical Therapeutic Chemical (ATC) classification > J ANTIINFECTIVES FOR SYSTEMIC USE > J05 ANTIVIRALS FOR SYSTEMIC USE > J05A DIRECT ACTING ANTIVIRALS > J05AR Antivirals for treatment of HIV infections, combinations > J05AR24 Lamivudine, tenofovir disoproxil and doravirine
USP drug classification > Antivirals > Anti-HIV Combinations > Doravirine/ Lamivudine/ Tenofovir Disoproxil Fumarate
Drug groups > Antiviral > DG03107  Anti-HIV agent
Drug groups > Metabolizing enzyme substrate > DG01633  CYP3A/CYP3A4 substrate
Drug classes > Antiviral > DG03107  Anti-HIV agent
Antimicrobials > Antivirals > Genome replication inhibitor > HIV reverse transcriptase inhibitor
Drug metabolizing enzymes and transporters [br08309.html] > Drug metabolizing enzymes

## Comment
Doravirine is metabolized by CYP3A.
ATC code: J05AR24
Product: D11396<US>

## Cross-references
PubChem: 384585374
